Candidate Homo sapiens genes, from OCR of the figure and alias matching: CDH1, BTRC, GSK3B, STAT3, ELP2, EGFR

Caption: Proposed signalling pathway linking zinc channel ZIP6 with loss of adherence through Snail-mediated repression of E-cadherin (CDH1). The N-terminus of ZIP6 located on the endoplasmic reticulum (ER) is proteolytically cleaved triggering translocation to the plasma membrane (PM) facilitating zinc influxes. Zinc entering the cell either activates Akt which inhibits GSK-3β or inhibits GSK-3β directly. Inactive GSK-3β can affect a range of signalling pathways and is unable to phosphorylate and deactivate Snail by β-TrCP-mediated degradation by the ubiquitin-specific peptidase (USP) pathway in the cytosol (CY), increasing the level of nuclear (NC) Snail and down-regulating E-cadherin (CDH1) expression. EGFR, EGF receptor; MAPK, mitogen-activated protein kinase.
Paper: A mechanism for epithelial–mesenchymal transition and anoikis resistance in breast cancer triggered by zinc channel ZIP6 and STAT3 (signal transducer and activator of transcription 3). Christer Hogstrand, et al. Biochem J. 2013 Oct 15;455(Pt 2):229-237. PMC3789231, Figure 7
Pathway figure: Mechanism for epithelial–mesenchymal transition and anoikis resistance in breast cancer triggered by zinc channel ZIP6 and STAT3 (signal transducer and activator of transcription 3)
